Circulating microRNAs and association with methacholine PC20 in the Childhood Asthma Management Program (CAMP) cohort
Circulating microRNAs and association with methacholine PC20 in the Childhood Asthma Management Program (CAMP) cohort. Joshua S. Davis, et al. PLoS One. 2017;12(7):e0180329. PMC5531511, F3

. DAVID KEGG pathway analysis; miR targeted genes (red star) are involved in the FoxO Signaling Pathway.

Possible Homo sapiens genes, matched automatically to the figure's text: CA1, NLK, SKP2, MDM2, BNIP3, INS, INSR, ATM, MPI, CDK2, KLF2
Possible Mus musculus genes, matched automatically to the figure's text: Ie, Nlk, Skp2, Mdm2, Bnip3, Insr, Atm, Mpi, Cdk2, Klf2
